Reaction: L-histidyl-[protein] + phosphoenolpyruvate = N(pros)-phospho-L-histidyl-[protein] + pyruvate
Not balanced or not checked.

The same reaction in each source database:
- Rhea: L-histidyl-[protein] + phosphoenolpyruvate = N(pros)-phospho-L-histidyl-[protein] + pyruvate

Names: phosphoenolpyruvate--protein phosphotransferase
EC numbers: 2.7.3.9 (phosphoenolpyruvate--protein phosphotransferase)
Source identifiers: Rhea 23880
MetaNetX MNXR166304
